One subsystem of Recon 2, a genome-scale metabolic model of Homo sapiens, version 2.04: 3 reactions and 5 genes.

- 3 O2 + 5 H+ + 3 NADPH + Protoheme -> 3 H2O + 3 NADP+ + biliverdin(2-) + carbon monoxide + Fe2+ in the cytosol. Heme oxygenase 1 (EC 1.14.99.3), encoded by (HMOX1) or (HMOX2). PMID 16356137. TDV (4/28/2004) There are conflicting data on how many moles of NADPH consumed per mole of Biliverdine (Tenhunen 1969, Ryter, 2000). Heme oxygenase is a well known enzyme
- H+ + NADPH + biliverdin(2-) -> NADP+ + bilirubin(2-) in the cytosol. Nad(p)h biliverdin reductase (EC 1.3.1.24), encoded by (BLVRB) or (BLVRA). PMID 12456881, 7656592, 8117274.
- mono(glucosyluronic acid)bilirubin(2-) + UDP-D-glucuronate -> bis(beta-glucosyluronate)bilirubin + UDP in the endoplasmic reticulum. bilirubin di-glucuronide production, encoded by UGT1A8. PMID 6806320, 19880533. production of bilirubin-di-glucuronide in the enterocyte. It is then released into the lumen. Closed in the default model.

Subsystem: Heme degradation